Organism: Pyrococcus abyssi (strain GE5 / Orsay)

Sub-pathway: 5-phospho-alpha-D-ribose 1-diphosphate from D-ribose 5-phosphate (route I)
Step 1 of 1: Ribose-phosphate pyrophosphokinase, gene prs (PYRAB17000), UniProt Q9UY08, EC 2.7.6.1
  D-ribose 5-phosphate + ATP = 5-phospho-alpha-D-ribose 1-diphosphate + AMP + H(+) [RHEA:15609]
  Cofactors: Mg(2+)
  Location: Cytoplasm
  Evidence for the pathway: by sequence model

Pathway: 5-phospho-alpha-D-ribose 1-diphosphate biosynthesis (metabolic intermediate biosynthesis) in Pyrococcus abyssi (strain GE5 / Orsay).
